Grxcr1 (MGI:MGI:3577767)
GO-CAM causal activity model. Organism: Mus musculus.

Annotated activities:
- Grxcr1 acts causally upstream of or within inner ear development [PMID 13336002]
- Grxcr1 has no recorded molecular function [GO_REF:0000015]
- Grxcr1 acts causally upstream of or within sensory perception of sound [PMID 13336002]
- Grxcr1 acts causally upstream of or within inner ear auditory receptor cell differentiation [PMID 12405956]
- Grxcr1 acts causally upstream of or within cochlea development (results in development of organ of Corti) [PMID 13336002]
Other statements:
- Grxcr1 (located in stereocilium (part of auditory hair cell)) [PMID 30380417]